MNXR189473: 15-cis-phytoene:acceptor oxidoreductase

Reaction: AH2 + all-trans-zeta-carotene = all-trans-phytofluene + A
Not balanced or not checked.
Compounds:
- AH2 (MNXM1102421; seedM:cpd11610)
- all-trans-zeta-carotene (MNXM726184; chebi:28068), C40H60, charge 0, SMILES CC(C)=CCC/C(C)=C/CC/C(C)=C/C=C/C(C)=C/C=C/C=C(C)/C=C/C=C(\C)CC/C=C(\C)CCC=C(C)C
- all-trans-phytofluene (MNXM1364456; chebi:28129), C40H62, charge 0, SMILES CC(C)=CCC/C(C)=C/CC/C(C)=C/C=C/C(C)=C/C=C/C=C(\C)CC/C=C(\C)CC/C=C(\C)CCC=C(C)C
- A (MNXM35; chebi:13193), H4*, charge 0, SMILES [H][*]([H])([H])[H]
EC numbers: 1.3.5.5 (15-cis-phytoene desaturase); 1.3.99.28 (phytoene desaturase (neurosporene-forming)); 1.3.99.29 (phytoene desaturase (zeta-carotene-forming)); 1.3.99.30 (phytoene desaturase (3,4-didehydrolycopene-forming)); 1.3.99.31 (phytoene desaturase (lycopene-forming))

The same reaction in each source database:
- ModelSEED rxn11620 (15-cis-phytoene:acceptor oxidoreductase; R04787): Phytofluene + A = zeta-Carotene + AH2
